Organism: Mus musculus
Source: CORUM 5.0

Subunits:
Pik3ca
Pik3r3

Complex: Pik3ca-Pik3r3 complex